SEED subsystem: YggW

Functional roles, each with the reactions it catalyses.

Glutamate 5-kinase (EC 2.7.2.11)
  ATP + L-Glutamate <=> ADP + L-Glutamyl 5-phosphate (rxn00179)
Pyrroline-5-carboxylate reductase (EC 1.5.1.2)
  NADH + 2 H+ + 1-Pyrroline-5-carboxylate => NAD + L-Proline (rxn00929)
  NADPH + 2 H+ + 1-Pyrroline-5-carboxylate => NADP + L-Proline (rxn00931)
Hypothetical radical SAM family enzyme in heat shock gene cluster, similarity with CPO of BS HemN-type
  O2 + 2 H+ + CoproporphyrinogenIII => 2 H2O + 2 CO2 + ProtoporphyrinogenIX (rxn02303)

Class: Experimental Subsystems > Plant-Prokaryote DOE project